Source: MetaCyc pathway diagram

Processes:
1. β-alanine + pyruvate => ala + 3-oxopropanoate
   catalysed by: β-alanine transaminase (needs or is activated by PLP) (inhibited by p-chloromercuribenzoate); β-alanine aminotransferase [mitochondrion]
2. 3-oxopropanoate + coenzyme A + NAD+ => CO2 + NADH + acetyl-CoA
   catalysed by: malonate semialdehyde dehydrogenase (inhibited by NADH [mitochondrion]); malonate-semialdehyde dehydrogenase; malonate semialdehyde dehydrogenase (CoA-acylating); MmsA; malonate semialdehyde dehydrogenase

The pathway described above is: β-alanine degradation II

Identifier: PWY-1781
